Heme A biosynthesis in Bacillus velezensis (strain DSM 23117 / BGSC 10A6 / LMG 26770 / FZB42) (Bacillus amyloliquefaciens subsp. plantarum)

Class: Porphyrin-containing compound metabolism

Sub-pathway: heme A from heme O
Step 1 of 1: Heme A synthase, gene ctaA (RBAM_014730), UniProt A7Z4B0, EC 1.17.99.9
  Fe(II)-heme o + 2 A + H2O => Fe(II)-heme a + 2 AH2 [RHEA:63388]
  Cofactors: heme b
  Location: Cell membrane; Multi-pass membrane protein
  Function: Catalyzes the conversion of heme O to heme A by two successive hydroxylations of the methyl group at C8. The first hydroxylation forms heme I, the second hydroxylation results in an unstable dihydroxymethyl group, which spontaneously dehydrates, resulting in the formyl group of heme A.
  Evidence for the pathway: by sequence model
